adenosylcobalamin salvage from cobalamin (PWY-6268)

Organism: Pseudomonas aeruginosa PAO1
Source: PAMDB

Proteins:
cob(I)alamin adenosyltransferase (cobO, PA1272)

Metabolites:
cob(I)alamin; ATP; coenzyme+B12; PPPi